DTDP-4-acetamido-4,6-dideoxygalactose biosynthesis in Shigella flexneri

Class: Nucleotide-sugar biosynthesis

Member: Glucose-1-phosphate thymidylyltransferase 2, gene rffH (SF3863), UniProt P61888, EC 2.7.7.24
  dTTP + alpha-D-glucose 1-phosphate + H(+) = dTDP-alpha-D-glucose + diphosphate [RHEA:15225]
  Cofactors: Mg(2+)
  Function: Catalyzes the formation of dTDP-glucose, from dTTP and glucose 1-phosphate, as well as its pyrophosphorolysis.
  Evidence for the pathway: by similarity
